Guaiacol (cpd01063) in ModelSEED biochemistry

formula C7H8O2, charge 0, mass 124.0; SMILES COc1ccccc1O; InChIKey LHGVFZTZFXWLCP-UHFFFAOYSA-N

Synonyms: 1-Hydroxy-2-methoxybenzene; 1-hydroxy-2-methoxybenzene; 2-Hydroxyanisole; 2-hydroxyanisole; 2-methoxyphenol; O-methoxyphenol; o--methoxyphenol; C15572

KEGG C01502, C15572; MetaCyc CPD-400; ChEBI 28591

Formed in:
- S-Adenosyl-L-methionine + Catechol <=> S-Adenosyl-homocysteine + H+ + Guaiacol (rxn00596, EC 2.1.1.6)
- GSH + (+)-(betaS)-MPHPV <=> Guaiacol + GS-HPV I (rxn21206)
- GSH + (-)-(betaR)-MPHPV <=> Guaiacol + GS-HPV I (rxn21207)
- H2O2 + 1-(3,4-dimethoxyphenyl)-2-(2-methoxyphenoxy)propane-1,3-diol => H2O + Glycolaldehyde + Guaiacol + Veratraldehyde (rxn44167, EC 1.11.1.14)
- H2O2 + 1-(4-hydroxy-3-methoxyphenyl)-2-(2-methoxyphenoxy)propane-1,3-diol => H2O + Glycolaldehyde + Vanillin + Guaiacol (rxn45935)
- H+ + Vanillate => CO2 + Guaiacol (rxn53165)
- H+ + veratrole + a [Co(I) methoxylated-aromatic-compound-specific corrinoid protein] <=> Guaiacol + a [methyl-Co(III) methoxylated-aromatic-compound-specific corrinoid protein] (rxn57764)
Consumed in:
- O2 + Guaiacol + reduced [NADH--hemoprotein reductase] <=> H2O + Formaldehyde + H+ + Catechol + oxidized [NADH--hemoprotein reductase] (rxn54286)
- O2 + 4 Guaiacol => 2 H2O + 2 4-(4-hydroxy-3-methoxyphenyl)-2-methoxyphenol (rxn57159)
- H+ + Guaiacol + a [Co(I) methoxylated-aromatic-compound-specific corrinoid protein] <=> Catechol + a [methyl-Co(III) methoxylated-aromatic-compound-specific corrinoid protein] (rxn58110)
- UDP-glucose + Guaiacol => UDP + H+ + guaiacol O-beta-D-glucopyranoside (rxn60065)